Causal activity model. Organism: Rattus norvegicus.

1. xanthine oxidase activity, enabled by Xdh [PMID 3443108]
   occurs in: peroxisome (part of cell (part of liver parenchyma)) [PMID 3443108]
   part of: xanthine catabolic process (part of AMP catabolic process) [PMID 3443108]

2. xanthine oxidase activity, enabled by Xdh [PMID 3443108]
   occurs in: cytosol (part of endothelial cell of hepatic sinusoid (part of liver)) [PMID 3443108]
   part of: xanthine catabolic process (part of AMP catabolic process) [PMID 3443108]

3. xanthine oxidase activity, enabled by Xdh [PMID 1619276]
   occurs in: cytosol (part of liver) [PMID 1619276]
   part of: xanthine catabolic process (part of AMP catabolic process) [PMID 1619276]

4. xanthine dehydrogenase activity, enabled by Xdh [PMID 1619276]
   occurs in: cytosol (part of liver) [PMID 1619276]
   part of: xanthine catabolic process (part of AMP catabolic process) [PMID 1619276]

Gene products: Xdh

Model: AMP catabolic process to allantoin, rat (seed)